# Dorzagliatin (USAN)
KEGG drug D11342

Properties
* Formula: C22H27ClN4O5
* Exact mass: 462.1670
* Mol weight: 462.92

Efficacy
* Antidiabetic, Glucokinase activator

Targets
* GCK

Pathways of the targets
* Glycolysis / Gluconeogenesis (hsa00010)
* Type II diabetes mellitus (hsa04930)

Classification
* Anatomical Therapeutic Chemical (ATC) classification > A ALIMENTARY TRACT AND METABOLISM > A10 DRUGS USED IN DIABETES > A10B BLOOD GLUCOSE LOWERING DRUGS, EXCL. INSULINS > A10BX Other blood glucose lowering drugs, excl. insulins > A10BX18 Dorzagliatin
* Target-based classification of drugs > Enzymes > Transferases (EC2) > Phosphotransferase > GCK

Comment
* Treatment of type 2 diabetes
* ATC code: A10BX18

Cross-references
* CAS: 1191995-00-2
* PubChem: 384585320
